Organism: Homo sapiens
Source: miRTarBase
Content: experimentally tested microRNA to target interactions; genes are those of the organism named

Repressed targets with strong evidence (27):
- ABCB1 (ATP binding cassette subfamily B member 1): Luciferase reporter assay; PMID 26924291
- BCL2 (BCL2 apoptosis regulator): qRT-PCR, Western blot; Other, qRT-PCR, Western blot; PMID 24960059, 20130964, 17656095, 18803879
- CCND1 (cyclin D1): Luciferase reporter assay, qRT-PCR, Western blot (site GUAUCAGUUUUUUGUUUUACAAUGUCAUAUACUGCCA); PMID 22113133
- CDK4 (cyclin dependent kinase 4): Microarray, Western blot, RTPCR; Microarray, Western blot, RTPCR, Other; PMID 20924086, 20130964
- CDK6 (cyclin dependent kinase 6): Luciferase reporter assay, Western blot (site gcaguguggaAAUucACUGCCUg, gcaguguggaUCCugGAAATCGg); Luciferase reporter assay, Western blot, Other; PMID 18768788, 19815577, 20952505, 20130964
- CREB1 (cAMP responsive element binding protein 1): Microarray, QRTPCR, Western blot; Other, Microarray, QRTPCR, Western blot; PMID 24816316, 19258499
- FN1 (fibronectin 1): Luciferase reporter assay, Western blotting, qRT-PCR; PMID 38477044
- GALNT7 (polypeptide N-acetylgalactosaminyltransferase 7): Luciferase reporter assay, qRT-PCR, Western blot (site CACUGCC, CAC****); PMID 24482044
- IGBP1 (immunoglobulin binding protein 1): Luciferase reporter assay, qRT-PCR, Western blot; PMID 28012229
- IL6R (interleukin 6 receptor): ChIP-seq, Immunofluorescence, qRT-PCR, Western blot (site AGGCAGUG); PMID 24642471
- ITPR1 (inositol 1,4,5-trisphosphate receptor type 1): qRT-PCR, Western blot; PMID 24960059
- JAG1 (jagged canonical Notch ligand 1): Luciferase reporter assay, qRT-PCR, Western blot (site GUAAUCGGGGUAUAAUAGGCUCUGCCUGA); PMID 22113133
- MAP2K1 (mitogen-activated protein kinase kinase 1): qRT-PCR, Western blot; PMID 24960059
- MET (MET proto-oncogene, receptor tyrosine kinase): Microarray, Western blot, RTPCR; Luciferase reporter assay (site guccaugguuuuuucacugccu, GAAUUAGAUACUUGUCACUGCCU); Microarray, Western blot, RTPCR, Luciferase reporter assay, Other; PMID 20924086, 22419847, 33300049
- MYC (MYC proto-oncogene, bHLH transcription factor): Luciferase reporter assay, Western blot (site uuagccaUAAUGuaaACUGCCUc, uuucacaGGCCUugaUGGCAAAc); Immunoprecipitaion, Luciferase reporter assay, Microarray, qRT-PCR, Western blot (site AUUUAGCCAUAAUGUAAACUGCCUCAAA); Luciferase reporter assay, Western blot, Immunohistochemistry, qRT-PCR, Other, Immunoprecipitaion, Microarray; PMID 18768788, 22585994, 33300049, 20952505
- MYCN (MYCN proto-oncogene, bHLH transcription factor): Luciferase reporter assay, Western blot (site CCACACGGACAGUCACUGCCA); PMID 22020437
- NANOG (Nanog homeobox): Luciferase reporter assay, Western blot (site UAGCUGUCUUCAGACACUCCA); PMID 22020437
- NOTCH1 (notch receptor 1): Luciferase reporter assay, Microarray, qRT-PCR, Western blot; Luciferase reporter assay, qRT-PCR, Western blot; Luciferase reporter assay, Microarray, qRT-PCR, Western blot, Other; PMID 22498974, 23955600, 18803879
- PAK1 (p21 (RAC1) activated kinase 1): Luciferase reporter assay; PMID 26924291
- SNAI1 (snail family transcriptional repressor 1): Luciferase reporter assay, qRT-PCR, Western blot; PMID 22134354
- SNCA (synuclein alpha): Luciferase reporter assay, qRT-PCR, Western blot; PMID 25541488
- SOX2 (SRY-box transcription factor 2): Luciferase reporter assay, Western blot (site UGGCAAUCAAAUGUCCAUUGUUU); PMID 22020437
- TBXAS1 (thromboxane A synthase 1): Luciferase reporter assay (site GGAAAAAUGUCACUGAAGUGAUU); PMID 24115277
- USP22 (ubiquitin specific peptidase 22): Luciferase reporter assay, qRT-PCR, Western blot; PMID 27051294
- YY1 (YY1 transcription factor): Flow, Luciferase reporter assay, qRT-PCR, Western blot (site UUUUUCCAAAAAAAUACUGCCAG); PMID 24970812
- ZAP70 (zeta chain of T cell receptor associated protein kinase 70): Immunoblot, Luciferase reporter assay; PMID 21205967
- ZFAS1 (ZNFX1 antisense RNA 1): Luciferase reporter assay, qRT-PCR, Western blotting; PMID 33725330

Tested and not found to be a functional target (1):
- VEGFA (vascular endothelial growth factor A): ELISA, Luciferase reporter assay; PMID 18320040

Weak evidence from CLASH, PMID 23622248 (1):
- ENOSF1 (enolase superfamily member 1)

Weak evidence from HITS-CLIP, PMID 19536157 (6):
LMAN2L, RBM28, TAS2R4, TOR1A, YWHAH, YWHAZ

Weak evidence from HITS-CLIP, PMID 22927820 (2):
- EIF2AK2 (eukaryotic translation initiation factor 2 alpha kinase 2)
- SAR1B (secretion associated Ras related GTPase 1B)

Weak evidence from HITS-CLIP, PMID 23313552 (34):
- ACBD7 (acyl-CoA binding domain containing 7)
- AKNA (AT-hook transcription factor)
- AS3MT (arsenite methyltransferase)
- BRIX1 (biogenesis of ribosomes BRX1)
- C1orf174 (chromosome 1 open reading frame 174)
- CACNG8 (calcium voltage-gated channel auxiliary subunit gamma 8)
- CD209 (CD209 molecule)
- CD300LG (CD300 molecule like family member g)
- CENPM (centromere protein M)
- CLCC1 (chloride channel CLIC like 1)
- CYCS (cytochrome c, somatic)
- DARS2 (aspartyl-tRNA synthetase 2, mitochondrial)
- DNAJC28 (DnaJ heat shock protein family (Hsp40) member C28)
- GABPB1 (GA binding protein transcription factor subunit beta 1)
- GPKOW (G-patch domain and KOW motifs)
- GPRC5A (G protein-coupled receptor class C group 5 member A)
- GXYLT2 (glucoside xylosyltransferase 2)
- IFNAR2 (interferon alpha and beta receptor subunit 2)
- LDHA (lactate dehydrogenase A)
- MRNIP (MRN complex interacting protein)
- MTHFD1 (methylenetetrahydrofolate dehydrogenase, cyclohydrolase and formyltetrahydrofolate synthetase 1)
- PARP2 (poly(ADP-ribose) polymerase 2)
- PLCXD1 (phosphatidylinositol specific phospholipase C X domain containing 1)
- RNASEH2B (ribonuclease H2 subunit B)
- SEPHS1 (selenophosphate synthetase 1)
- SINHCAF (SIN3-HDAC complex associated factor)
- SIRAL2 (SIR2 antiphage like 2)
- SLC35D2 (solute carrier family 35 member D2)
- SPINDOC (spindlin interactor and repressor of chromatin binding)
- TMCO1 (transmembrane and coiled-coil domains 1)
- TMEM216 (transmembrane protein 216)
- TRUB2 (TruB pseudouridine synthase family member 2)
- WDR73 (WD repeat domain 73)
- ZNF417 (zinc finger protein 417)

Weak evidence from HITS-CLIP, PMID 23824327 (46):
ABHD17B, ARSK, ASNSD1, BROX, CARD6, CCDC77, CD55, CDC50B, CDK19, CHD9, CHORDC1, CLPB, COG6, F2, GJD3, GPR75, GUF1, IFI44L, IPCEF1, IRGQ, JAGN1, KCNK5, MAK, MAPK14, MPHOSPH8,
PAQR5, PCDHA6, PELI2, PLCE1, RABAC1, RPH3AL, RWDD1, SIGLEC14, SMAD9, SMARCC1, SRSF1, TBC1D19, TRPM7, XIAP, ZC3H8, ZNF43, ZNF500, ZNF583, ZNF674, ZNF766, ZNF831

Weak evidence from HITS-CLIP, PMID 27418678 (4):
CASTOR2 CERS4 SLC25A53 REEP5

Weak evidence from PAR-CLIP, PMID 20371350 (5):
KIAA1549L PLAGL2 STRBP TRIM38 ZNF460

Weak evidence from PAR-CLIP, PMID 21572407 (3):
- SRSF10 (serine and arginine rich splicing factor 10)
- GFPT1 (glutamine--fructose-6-phosphate transaminase 1)
- DNAL1 (dynein axonemal light chain 1)

Weak evidence from PAR-CLIP, PMID 22012620 (6):
- SYNM (synemin)
- MKNK2 (MAPK interacting serine/threonine kinase 2)
- MTARC1 (mitochondrial amidoxime reducing component 1)
- SRARP (steroid receptor associated and regulated protein)
- NXT2 (nuclear transport factor 2 like export factor 2)
- SAR1A (secretion associated Ras related GTPase 1A)

Weak evidence from PAR-CLIP, PMID 23446348 (4):
- ADH1B (alcohol dehydrogenase 1B (class I), beta polypeptide)
- AMER1 (APC membrane recruitment protein 1)
- CERT1 (ceramide transporter 1)
- EBNA1BP2 (EBNA1 binding protein 2)

Weak evidence from PAR-CLIP, PMID 23592263 (15):
ACADL AP1S3 CEP97 DCPS NUP43 NUS1 RBM12 SERAC1 TMED5 TMEM126B WEE1 ZBTB38 ZFAND4 ZNF584 ZNRF3

Weak evidence from PAR-CLIP, PMID 24398324 (1):
- ZNF606 (zinc finger protein 606)

Weak evidence from PAR-CLIP, PMID 26701625 (3):
FMC1-LUC7L2, LUC7L2, SLC5A5

Weak evidence from PAR-CLIP, PMID 27292025 (46):
AKR7A2, APOBEC3F, ATP1B4, BRIP1, C17orf75, CDR1, CHMP1B, DYNC1LI2, GMPPB, GNE, GNL3L, HAUS3, IRAK2, KBTBD12, KRTAP9-6, LIPG, MCM9, MED7, MRPS21, NT5DC3, PHB2, PPP1R15A, PRPS1, PTK6, RBM4B,
RMDN1, RNF125, RPL24, SCO1, SFMBT2, SGSM2, SH3RF2, SHMT1, SLC41A2, SP140L, SRSF7, STYX, SUSD1, TMPRSS4, TRMT2B, ULK2, WFDC8, WHAMM, ZNF35, ZNF619, ZNF699

microRNA: hsa-miR-34b-3p
